Organism: Antirrhinum majus (Garden snapdragon)

Member: Dihydroflavonol 4-reductase, gene DFRA, UniProt P14721, EC 1.1.1.219, 1.1.1.234
  a (2R,3S,4S)-leucoanthocyanidin + NADP(+) = a (2R,3R)-dihydroflavonol + NADPH + H(+) [RHEA:54444]
  (2S)-flavan-4-ol + NADP(+) = (2S)-flavanone + NADPH + H(+) [RHEA:11228]

Pathway: anthocyanin biosynthesis (pigment biosynthesis) in Antirrhinum majus (Garden snapdragon).
